Pathway figure: Mitochondria orchestrate proteostatic and metabolic stress responses
Paper: Mitochondria orchestrate proteostatic and metabolic stress responses. Claes Andréasson, et al. EMBO Rep. 2019 Oct 4;20(10):e47865. PMC6776902, F3

Caption: Modifications in mitochondrial translation or mitoribosome composition trigger distinct transcriptional changes that impact aging. The absence of the mitoribosomal subunit Afo1 activates mitochondrial back‐signaling involving the transcription factor Sfp1, an essential regulator of cytosolic translation. The loss of mitochondrial translation control, e.g., in the absence of Sov1, impacts on PKA signaling and the Msn2/4 stress response and activates Sir2‐mediated gene silencing. Mutations that alter the accuracy of mitochondrial translation trigger transcriptional changes via the Msn2/4 stress signaling pathway that affect cellular proteostasis and aging.
